JAG1 (jagged canonical Notch ligand 1)
Homo sapiens, OmniPath curated transcription factor targets

Targets, with the resources that list them (1):
- TMEM37 (transmembrane protein 37): KEGG
